Tetracycline biosynthesis (pae00253)

Organism: Pseudomonas aeruginosa PAO1
Source: PAMDB

Proteins
Acetyl-coenzyme A carboxylase carboxyl transferase subunit alpha (accA, PA3639); Acetyl-coenzyme A carboxylase carboxyl transferase subunit beta (accD, PA3112); Biotin carboxylase (accC, PA4848)

Metabolites
ADP; Acetyl-CoA; Adenosine triphosphate; Hydrogen carbonate; Malonyl-CoA; Phosphate